Organism: Homo sapiens
Source: UniProt tissue, tissue

Members (12):
- BCAN, CLCC1, COL4A4, DAND5, NYX, PANK4, RS1, SAMD11, SLC24A1, SLCO1A2, ZNF408, ZNF513

Category: Ganglion cell layer